Ccnt1 (MGI:MGI:1328363)
GO-CAM causal activity model. Organism: Mus musculus.

Annotated activities:
- Ccnt1 has DNA binding [PMID 16109376]
- Ccnt1 has chromatin binding [PMID 18662700]
- Ccnt1 acts causally upstream of or within protein phosphorylation [PMID 16109376]
- Ccnt1 has protein kinase binding [PMID 22547058]
- Ccnt1 has snRNA binding [PMID 16109376]
Other statements:
- Ccnt1 (located in not nucleolus) [PMID 16109376]
- Ccnt1 (located in nucleus) [PMID 16109376]